Peptidoglycan biosynthesis in Rothia mucilaginosa ATCC 25296
Subsystem of iRM23NL: Genome-scale metabolic model of Rothia mucilaginosa DSM20746 (BioModels MODEL2310240001), a genome-scale metabolic model of Rothia mucilaginosa ATCC 25296. It holds 5 reactions and 3 genes.

1. D-alanine-D-alanine ligase (reversible), EC 6.3.2.4
   2 D-Alanine + ATP => ADP + D-Alanyl-D-alanine + H+ + Phosphate  (cytosol)
   Genes: ROTMU0001_RS00260

2. UDP-N-acetylglucosamine 1-carboxyvinyltransferase, EC 2.5.1.7
   Phosphoenolpyruvate + UDP-N-acetyl-D-glucosamine => Phosphate + UDP-N-acetyl-3-O-(1-carboxyvinyl)-D-glucosamine  (cytosol)
   Genes: murA [ROTMU0001_RS00245]

3. UDP-N-acetylglucosamine-N-acetylmuramyl-(pentapeptide)pyrophosphoryl-undecaprenol N-acetylglucosamine transferase, EC 2.4.1.227
   UDP-N-acetyl-D-glucosamine + Undecaprenyl-diphospho-N-acetylmuramoyl-L-alanyl-D-glutamyl-meso-2,6-diaminopimeloyl-D-alanyl-D-alanine => H+ + Undecaprenyl-diphospho-N-acetylmuramoyl-(N-acetylglucosamine)-L-ala-D-glu-meso-2,6-diaminopimeloyl-D-ala-D-ala + UDP  (cytosol)

4. UDP-N-acetylmuramoyl-L-alanine synthetase, EC 6.3.2.8
   L-Alanine + ATP + UDP-N-acetylmuramate => ADP + H+ + Phosphate + UDP-N-acetylmuramoyl-L-alanine  (cytosol)
   Genes: murC [ROTMU0001_RS01510]

5. UDP-N-acetylmuramoyl-L-alanyl-D-glutamate synthetase, EC 6.3.2.9
   ATP + D-Glutamate + UDP-N-acetylmuramoyl-L-alanine => ADP + H+ + Phosphate + UDP-N-acetylmuramoyl-L-alanyl-D-glutamate  (cytosol)